Reaction catalysed:
- L-tyrosine + 2 reduced [NADPH--hemoprotein reductase] + 2 O2 = (E)-4-hydroxyphenylacetaldehyde oxime + 2 oxidized [NADPH--hemoprotein reductase] + CO2 + 3 H2O + 2 H(+)
Rhea reactions: L-tyrosine + 2 reduced [NADPH--hemoprotein reductase] + 2 O2 = (E)-4-hydroxyphenylacetaldehyde oxime + 2 oxidized [NADPH--hemoprotein reductase] + CO2 + 3 H2O + 2 H(+) (RHEA:32311)
Cofactors recorded on its proteins: heme b (1)
Pathways recorded on its proteins:
- Secondary metabolite biosynthesis; dhurrin biosynthesis; dhurrin from L-tyrosine (1)

Swiss-Prot proteins (1 in 1 organisms):
- Sorghum bicolor (Sorghum) (Sorghum vulgare): CYP79A1 (Q43135)

This is EC 1.14.14.36, tyrosine N-monooxygenase.
Other names: CYP79A1; tyrosine N-hydroxylase
Class: Oxidoreductases (EC 1.-.-.-) > Acting on paired donors, with incorporation or reduction of molecular oxygen. The oxygen incorporated need not be derived from O2 (EC 1.14.-.-) > With reduced flavin or flavoprotein as one donor, and incorporation of one atom of oxygen (EC 1.14.14.-)
Comments:
- The enzyme from Sorghum is involved in the biosynthesis of the cyanogenic glucoside dhurrin.
- In Sinapis alba (white mustard) the enzyme is involved in the biosynthesis of the glucosinolate sinalbin.
- Formerly EC 1.14.13.41.
